A compound

Properties:
* Formula: C10H16N2O3
* Exact mass: 212.1161
* Mol weight: 212.25

The compound described above: Butabarbital
KEGG compound C07827

Comment:
* Same as: D03180

Cross-references:
* CAS: 125-40-6
* PubChem: 10029
* ChEBI: 3228
* NIKKAJI: J5.371F
